Ortholog: Straboviridae long-tail fiber protein Gp36
KEGG ortholog K26777
Symbol: gp36

[Pathways]
  Virion - Bacteriophages T4 and T7 (map03259)

[Functional classification]
  KEGG Orthology (KO) > Brite Hierarchies > Viral protein families > Viral proteins
  Viral proteins > dsDNA viruses (phages) > Escherichia phage

[References]
  Oliver DB and Crowther RA. DNA sequence of the tail fibre genes 36 and 37 of bacteriophage T4. J Mol Biol 153:545-68 (1981) PMID:7338921
  Cerritelli ME et al. Stoichiometry and domainal organization of the long tail-fiber of bacteriophage T4: a hinged viral adhesin. J Mol Biol 260:767-80 (1996) PMID:8709154
